MNXR117614: reaction in the MetaNetX namespace

Reaction: S-substituted gamma-glutamyl-L-cysteine + H2O = an S-alkyl-L-cysteine + L-glutamate
Not balanced or not checked.
EC numbers: 3.4.13.M2

The same reaction in each source database:
- MetaCyc RXN-12533: a [gamma-glutamyl-L-cysteine]-S-conjugate + H2O => an L-cysteine-S-conjugate + L-glutamate
